Organism: Homo sapiens

Regulation collected from pathway and interaction resources:
- DYRK1A (Dual specificity tyrosine-phosphorylation-regulated kinase 1A) acts on [this gene product] [BioGRID, HINT, Sparser; PMID 30104380, 30773093, 30979931, 32707033, 36950384]
- BIRC6+RPS27A complex activates [this gene product] [SIGNOR; PMID 34199813]
- BIRC6+UBA52 complex activates [this gene product] [SIGNOR; PMID 34199813]
- BIRC6+UBB complex activates [this gene product] [SIGNOR; PMID 34199813]
- BIRC6+UBC complex activates [this gene product] [SIGNOR; PMID 34199813]
- RPS27A+UBE2A complex activates [this gene product] [SIGNOR; PMID 34199813]
- RPS27A+UBE2B complex activates [this gene product] [SIGNOR; PMID 34199813]
- RPS27A+UBE2C complex activates [this gene product] [SIGNOR; PMID 34199813]
- RPS27A+UBE2D1 complex activates [this gene product] [SIGNOR; PMID 34199813]
- RPS27A+UBE2D2 complex activates [this gene product] [SIGNOR; PMID 34199813]
- RPS27A+UBE2D3 complex activates [this gene product] [SIGNOR; PMID 34199813]
- RPS27A+UBE2D4 complex activates [this gene product] [SIGNOR; PMID 34199813]
- RPS27A+UBE2E1 complex activates [this gene product] [SIGNOR; PMID 34199813]
- RPS27A+UBE2E2 complex activates [this gene product] [SIGNOR; PMID 34199813]
- RPS27A+UBE2E3 complex activates [this gene product] [SIGNOR; PMID 34199813]
- RPS27A+UBE2G1 complex activates [this gene product] [SIGNOR; PMID 34199813]
- RPS27A+UBE2G2 complex activates [this gene product] [SIGNOR; PMID 34199813]
- RPS27A+UBE2H complex activates [this gene product] [SIGNOR; PMID 34199813]
- RPS27A+UBE2I complex activates [this gene product] [SIGNOR; PMID 34199813]
- RPS27A+UBE2J1 complex activates [this gene product] [SIGNOR; PMID 34199813]
- RPS27A+UBE2J2 complex activates [this gene product] [SIGNOR; PMID 34199813]
- RPS27A+UBE2K complex activates [this gene product] [SIGNOR; PMID 34199813]
- RPS27A+UBE2L3 complex activates [this gene product] [SIGNOR; PMID 34199813]
- RPS27A+UBE2L5 complex activates [this gene product] [SIGNOR; PMID 34199813]
- RPS27A+UBE2L6 complex activates [this gene product] [SIGNOR; PMID 34199813]
- RPS27A+UBE2M complex activates [this gene product] [SIGNOR; PMID 34199813]
- RPS27A+UBE2N complex activates [this gene product] [SIGNOR; PMID 34199813]
- RPS27A+UBE2NL complex activates [this gene product] [SIGNOR; PMID 34199813]
- RPS27A+UBE2Q1 complex activates [this gene product] [SIGNOR; PMID 34199813]
- RPS27A+UBE2Q2 complex activates [this gene product] [SIGNOR; PMID 34199813]
- RPS27A+UBE2R2 complex activates [this gene product] [SIGNOR; PMID 34199813]
- RPS27A+UBE2S complex activates [this gene product] [SIGNOR; PMID 34199813]
- RPS27A+UBE2T complex activates [this gene product] [SIGNOR; PMID 34199813]
- RPS27A+UBE2U complex activates [this gene product] [SIGNOR; PMID 34199813]
- RPS27A+UBE2V1 complex activates [this gene product] [SIGNOR; PMID 34199813]
- RPS27A+UBE2V2 complex activates [this gene product] [SIGNOR; PMID 34199813]
- RPS27A+UBE2W complex activates [this gene product] [SIGNOR; PMID 34199813]
- RPS27A+UBE2Z complex activates [this gene product] [SIGNOR; PMID 34199813]
- UBA52+UBE2A complex activates [this gene product] [SIGNOR; PMID 34199813]
- UBA52+UBE2B complex activates [this gene product] [SIGNOR; PMID 34199813]
- UBA52+UBE2C complex activates [this gene product] [SIGNOR; PMID 34199813]
- UBA52+UBE2D1 complex activates [this gene product] [SIGNOR; PMID 34199813]
- UBA52+UBE2D2 complex activates [this gene product] [SIGNOR; PMID 34199813]
- UBA52+UBE2D3 complex activates [this gene product] [SIGNOR; PMID 34199813]
- UBA52+UBE2D4 complex activates [this gene product] [SIGNOR; PMID 34199813]
- UBA52+UBE2E1 complex activates [this gene product] [SIGNOR; PMID 34199813]
- UBA52+UBE2E2 complex activates [this gene product] [SIGNOR; PMID 34199813]
- UBA52+UBE2E3 complex activates [this gene product] [SIGNOR; PMID 34199813]
- UBA52+UBE2G1 complex activates [this gene product] [SIGNOR; PMID 34199813]
- UBA52+UBE2G2 complex activates [this gene product] [SIGNOR; PMID 34199813]
- UBA52+UBE2H complex activates [this gene product] [SIGNOR; PMID 34199813]
- UBA52+UBE2I complex activates [this gene product] [SIGNOR; PMID 34199813]
- UBA52+UBE2J1 complex activates [this gene product] [SIGNOR; PMID 34199813]
- UBA52+UBE2J2 complex activates [this gene product] [SIGNOR; PMID 34199813]
- UBA52+UBE2K complex activates [this gene product] [SIGNOR; PMID 34199813]
- UBA52+UBE2L3 complex activates [this gene product] [SIGNOR; PMID 34199813]
- UBA52+UBE2L5 complex activates [this gene product] [SIGNOR; PMID 34199813]
- UBA52+UBE2L6 complex activates [this gene product] [SIGNOR; PMID 34199813]
- UBA52+UBE2M complex activates [this gene product] [SIGNOR; PMID 34199813]
- UBA52+UBE2N complex activates [this gene product] [SIGNOR; PMID 34199813]
- UBA52+UBE2NL complex activates [this gene product] [SIGNOR; PMID 34199813]
- UBA52+UBE2Q1 complex activates [this gene product] [SIGNOR; PMID 34199813]
- UBA52+UBE2Q2 complex activates [this gene product] [SIGNOR; PMID 34199813]
- UBA52+UBE2R2 complex activates [this gene product] [SIGNOR; PMID 34199813]
- UBA52+UBE2S complex activates [this gene product] [SIGNOR; PMID 34199813]
- UBA52+UBE2T complex activates [this gene product] [SIGNOR; PMID 34199813]
- UBA52+UBE2U complex activates [this gene product] [SIGNOR; PMID 34199813]
- UBA52+UBE2V1 complex activates [this gene product] [SIGNOR; PMID 34199813]
- UBA52+UBE2V2 complex activates [this gene product] [SIGNOR; PMID 34199813]
- UBA52+UBE2W complex activates [this gene product] [SIGNOR; PMID 34199813]
- UBA52+UBE2Z complex activates [this gene product] [SIGNOR; PMID 34199813]
- UBB+UBE2A complex activates [this gene product] [SIGNOR; PMID 34199813]
- UBB+UBE2B complex activates [this gene product] [SIGNOR; PMID 34199813]
- UBB+UBE2C complex activates [this gene product] [SIGNOR; PMID 34199813]
- UBB+UBE2D1 complex activates [this gene product] [SIGNOR; PMID 34199813]
- UBB+UBE2D2 complex activates [this gene product] [SIGNOR; PMID 34199813]
- UBB+UBE2D3 complex activates [this gene product] [SIGNOR; PMID 34199813]
- UBB+UBE2D4 complex activates [this gene product] [SIGNOR; PMID 34199813]
- UBB+UBE2E1 complex activates [this gene product] [SIGNOR; PMID 34199813]
- UBB+UBE2E2 complex activates [this gene product] [SIGNOR; PMID 34199813]
- UBB+UBE2E3 complex activates [this gene product] [SIGNOR; PMID 34199813]
- UBB+UBE2G1 complex activates [this gene product] [SIGNOR; PMID 34199813]
- UBB+UBE2G2 complex activates [this gene product] [SIGNOR; PMID 34199813]
- UBB+UBE2H complex activates [this gene product] [SIGNOR; PMID 34199813]
- UBB+UBE2I complex activates [this gene product] [SIGNOR; PMID 34199813]
- UBB+UBE2J1 complex activates [this gene product] [SIGNOR; PMID 34199813]
- UBB+UBE2J2 complex activates [this gene product] [SIGNOR; PMID 34199813]
- UBB+UBE2K complex activates [this gene product] [SIGNOR; PMID 34199813]
- UBB+UBE2L3 complex activates [this gene product] [SIGNOR; PMID 34199813]
- UBB+UBE2L5 complex activates [this gene product] [SIGNOR; PMID 34199813]
- UBB+UBE2L6 complex activates [this gene product] [SIGNOR; PMID 34199813]
- UBB+UBE2M complex activates [this gene product] [SIGNOR; PMID 34199813]
- UBB+UBE2N complex activates [this gene product] [SIGNOR; PMID 34199813]
- UBB+UBE2NL complex activates [this gene product] [SIGNOR; PMID 34199813]
- UBB+UBE2Q1 complex activates [this gene product] [SIGNOR; PMID 34199813]
- UBB+UBE2Q2 complex activates [this gene product] [SIGNOR; PMID 34199813]
- UBB+UBE2R2 complex activates [this gene product] [SIGNOR; PMID 34199813]
- UBB+UBE2S complex activates [this gene product] [SIGNOR; PMID 34199813]
- UBB+UBE2T complex activates [this gene product] [SIGNOR; PMID 34199813]
- UBB+UBE2U complex activates [this gene product] [SIGNOR; PMID 34199813]
- UBB+UBE2V1 complex activates [this gene product] [SIGNOR; PMID 34199813]
- UBB+UBE2V2 complex activates [this gene product] [SIGNOR; PMID 34199813]
- UBB+UBE2W complex activates [this gene product] [SIGNOR; PMID 34199813]
- UBB+UBE2Z complex activates [this gene product] [SIGNOR; PMID 34199813]
- UBC+UBE2A complex activates [this gene product] [SIGNOR; PMID 34199813]
- UBC+UBE2B complex activates [this gene product] [SIGNOR; PMID 34199813]
- UBC+UBE2C complex activates [this gene product] [SIGNOR; PMID 34199813]
- UBC+UBE2D1 complex activates [this gene product] [SIGNOR; PMID 34199813]
- UBC+UBE2D2 complex activates [this gene product] [SIGNOR; PMID 34199813]
- UBC+UBE2D3 complex activates [this gene product] [SIGNOR; PMID 34199813]
- UBC+UBE2D4 complex activates [this gene product] [SIGNOR; PMID 34199813]
- UBC+UBE2E1 complex activates [this gene product] [SIGNOR; PMID 34199813]
- UBC+UBE2E2 complex activates [this gene product] [SIGNOR; PMID 34199813]
- UBC+UBE2E3 complex activates [this gene product] [SIGNOR; PMID 34199813]
- UBC+UBE2G1 complex activates [this gene product] [SIGNOR; PMID 34199813]
- UBC+UBE2G2 complex activates [this gene product] [SIGNOR; PMID 34199813]
- UBC+UBE2H complex activates [this gene product] [SIGNOR; PMID 34199813]
- UBC+UBE2I complex activates [this gene product] [SIGNOR; PMID 34199813]
- UBC+UBE2J1 complex activates [this gene product] [SIGNOR; PMID 34199813]
- UBC+UBE2J2 complex activates [this gene product] [SIGNOR; PMID 34199813]
- UBC+UBE2K complex activates [this gene product] [SIGNOR; PMID 34199813]
- UBC+UBE2L3 complex activates [this gene product] [SIGNOR; PMID 34199813]
- UBC+UBE2L5 complex activates [this gene product] [SIGNOR; PMID 34199813]
- UBC+UBE2L6 complex activates [this gene product] [SIGNOR; PMID 34199813]
- UBC+UBE2M complex activates [this gene product] [SIGNOR; PMID 34199813]
- UBC+UBE2N complex activates [this gene product] [SIGNOR; PMID 34199813]
- UBC+UBE2NL complex activates [this gene product] [SIGNOR; PMID 34199813]
- UBC+UBE2Q1 complex activates [this gene product] [SIGNOR; PMID 34199813]
- UBC+UBE2Q2 complex activates [this gene product] [SIGNOR; PMID 34199813]
- UBC+UBE2R2 complex activates [this gene product] [SIGNOR; PMID 34199813]
- UBC+UBE2S complex activates [this gene product] [SIGNOR; PMID 34199813]
- UBC+UBE2T complex activates [this gene product] [SIGNOR; PMID 34199813]
- UBC+UBE2U complex activates [this gene product] [SIGNOR; PMID 34199813]
- UBC+UBE2V1 complex activates [this gene product] [SIGNOR; PMID 34199813]
- UBC+UBE2V2 complex activates [this gene product] [SIGNOR; PMID 34199813]
- UBC+UBE2W complex activates [this gene product] [SIGNOR; PMID 34199813]
- UBC+UBE2Z complex activates [this gene product] [SIGNOR; PMID 34199813]
- Binding partners, no direction known: UBC [BioGRID, HINT; PMID 22733822, 22742833, 28406400, 31699778]

Intercellular roles and location: intracellular

Target: RNF169
Identifier: Q8NCN4
Protein name: E3 ubiquitin-protein ligase RNF169